FSTL1 (follistatin-like 1)
Signalling relations curated in SPIKE. Organism: Homo sapiens.

Interacts with: APPBP2 (Y2H) [PMID 19060904]